FBXO44-mediated degradation of BRCA1 via CUL1/SKP1 complex (Human)
GO-CAM causal activity model. Organism: Homo sapiens.

Activities:
1. ubiquitin ligase complex scaffold activity, enabled by CUL1 [direct assay: PMID 10644755]
   occurs in: nucleus [PMID 15145941]
   part of: SCF-dependent proteasomal ubiquitin-dependent protein catabolic process [PMID 15103331]
   directly positively regulates (+) step 2 (FBXO44 ubiquitin-like ligase-substrate adaptor activity) [direct assay: PMID 10644755]
2. ubiquitin-like ligase-substrate adaptor activity, enabled by FBXO44 [direct assay: PMID 25970626]
   input: BRCA1 [PMID 23086937]
   occurs in: nucleus [PMID 23086937]
   part of: proteasome-mediated ubiquitin-dependent protein catabolic process [PMID 23086937]
   provides input for step 3 (RBX1 ubiquitin protein ligase activity) [direct assay: PMID 25970626]
3. ubiquitin protein ligase activity, enabled by RBX1 [direct assay: PMID 11027288]
   input: BRCA1 [PMID 23086937]
   occurs in: nucleus [PMID 11027288]
   part of: proteasome-mediated ubiquitin-dependent protein catabolic process [PMID 29779948]
   directly negatively regulates (-) step 4 (BRCA1 ubiquitin-protein transferase activity) [direct assay: PMID 11027288]
4. ubiquitin-protein transferase activity, enabled by BRCA1 [direct assay: PMID 12890688]
   occurs in: nucleus [PMID 17525340]
   part of: DNA damage response [PMID 10910365]

Gene products: BRCA1, CUL1, FBXO44, RBX1